2-hydroxy-3-oxopropanoyl-ACP (cpd36942) in ModelSEED biochemistry

formula C17H28N2O11PR2S, charge 0; SMILES *[NH2+][C@@H](COP(=O)([O-])OCC(C)(C)[C@@H](O)C(=O)NCCC(=O)NCCSC(=O)[C@H](O)C=O)C(*)=O

Synonyms: a (2R)-2-hydroxy-3-oxopropanoyl-[acp]

MetaCyc 2-hydroxy-3-oxopropanoyl-ACP

Formed in:
- NAD + D-Glyceryl-ACP <=> NADH + H+ + 2-hydroxy-3-oxopropanoyl-ACP (rxn45307)
Consumed in:
- H2O + FAD + 2-hydroxy-3-oxopropanoyl-ACP <=> H+ + FADH2 + Hydroxymalonyl-ACP (rxn41821, EC 1.2.98.-)